TRNA modification in Brucella suis (strain ATCC 23445 / NCTC 10510)

Class: tRNA modification

Member: tRNA-cytidine(32) 2-sulfurtransferase, gene ttcA (BSUIS_A0870), UniProt B0CLF8, EC 2.8.1.-
  cytidine(32) in tRNA + S-sulfanyl-L-cysteinyl-[cysteine desulfurase] + AH2 + ATP => 2-thiocytidine(32) in tRNA + L-cysteinyl-[cysteine desulfurase] + A + AMP + diphosphate + H(+) [RHEA:57048]
  Cofactors: Mg(2+), [4Fe-4S] cluster
  Location: Cytoplasm
  Function: Catalyzes the ATP-dependent 2-thiolation of cytidine in position 32 of tRNA, to form 2-thiocytidine (s(2)C32). The sulfur atoms are provided by the cysteine/cysteine desulfurase (IscS) system.
  Evidence for the pathway: by sequence model
